Curated chemical-gene interactions, Comparative Toxicogenomics Database (part 24 of 37)
Organism: Homo sapiens

- [NOG protein co-treated with the compound co-treated with dorsomorphin co-treated with 4-(5-benzo(1,3)dioxol-5-yl-4-pyridin-2-yl-1H-imidazol-2-yl)benzamide] results in increased expression of NOCT mRNA (PMID 27188386)
- [Hydralazine co-treated with the compound] results in increased expression of NOD1 mRNA (PMID 17183730)
- [NOG protein co-treated with the compound co-treated with dorsomorphin co-treated with 4-(5-benzo(1,3)dioxol-5-yl-4-pyridin-2-yl-1H-imidazol-2-yl)benzamide] affects the expression of STAU2 mRNA (PMID 27188386)
- [NOG protein co-treated with the compound co-treated with dorsomorphin co-treated with 4-(5-benzo(1,3)dioxol-5-yl-4-pyridin-2-yl-1H-imidazol-2-yl)benzamide] affects the expression of SYNCRIP mRNA (PMID 27188386)
- [NOG protein co-treated with the compound co-treated with dorsomorphin co-treated with 4-(5-benzo(1,3)dioxol-5-yl-4-pyridin-2-yl-1H-imidazol-2-yl)benzamide] affects the expression of TNPO1 mRNA (PMID 27188386)
- [NOG protein co-treated with the compound co-treated with dorsomorphin co-treated with 4-(5-benzo(1,3)dioxol-5-yl-4-pyridin-2-yl-1H-imidazol-2-yl)benzamide] affects the expression of VTI1A mRNA (PMID 27188386)
- [NOG protein co-treated with the compound co-treated with dorsomorphin co-treated with 4-(5-benzo(1,3)dioxol-5-yl-4-pyridin-2-yl-1H-imidazol-2-yl)benzamide] affects the expression of ZMYM6 mRNA (PMID 27188386)
- [NOG protein co-treated with the compound co-treated with dorsomorphin co-treated with 4-(5-benzo(1,3)dioxol-5-yl-4-pyridin-2-yl-1H-imidazol-2-yl)benzamide] results in decreased expression of NOS2 mRNA (PMID 27188386)
- [NOG protein co-treated with the compound co-treated with dorsomorphin co-treated with 4-(5-benzo(1,3)dioxol-5-yl-4-pyridin-2-yl-1H-imidazol-2-yl)benzamide] results in decreased expression of NOVA1 mRNA (PMID 27188386)
- [NOG protein co-treated with the compound co-treated with dorsomorphin co-treated with 4-(5-benzo(1,3)dioxol-5-yl-4-pyridin-2-yl-1H-imidazol-2-yl)benzamide] results in decreased expression of NPR2 mRNA (PMID 27188386)
- [NOG protein co-treated with the compound co-treated with dorsomorphin co-treated with 4-(5-benzo(1,3)dioxol-5-yl-4-pyridin-2-yl-1H-imidazol-2-yl)benzamide] results in decreased expression of NPY2R mRNA (PMID 27188386)
- [NOG protein co-treated with the compound co-treated with dorsomorphin co-treated with 4-(5-benzo(1,3)dioxol-5-yl-4-pyridin-2-yl-1H-imidazol-2-yl)benzamide] results in decreased expression of NR1D2 mRNA (PMID 27188386)
- [NOG protein co-treated with the compound co-treated with dorsomorphin co-treated with 4-(5-benzo(1,3)dioxol-5-yl-4-pyridin-2-yl-1H-imidazol-2-yl)benzamide] results in decreased expression of NR2C1 mRNA (PMID 27188386)
- [NOG protein co-treated with the compound co-treated with dorsomorphin co-treated with 4-(5-benzo(1,3)dioxol-5-yl-4-pyridin-2-yl-1H-imidazol-2-yl)benzamide] results in decreased expression of NR2C2 mRNA (PMID 27188386)
- [NOG protein co-treated with the compound co-treated with dorsomorphin co-treated with 4-(5-benzo(1,3)dioxol-5-yl-4-pyridin-2-yl-1H-imidazol-2-yl)benzamide] results in decreased expression of NR2E1 mRNA (PMID 27188386)
- [NOG protein co-treated with the compound co-treated with dorsomorphin co-treated with 4-(5-benzo(1,3)dioxol-5-yl-4-pyridin-2-yl-1H-imidazol-2-yl)benzamide] results in decreased expression of NR2F1-AS1 mRNA (PMID 27188386)
- [NOG protein co-treated with the compound co-treated with dorsomorphin co-treated with 4-(5-benzo(1,3)dioxol-5-yl-4-pyridin-2-yl-1H-imidazol-2-yl)benzamide] results in decreased expression of NR2F2-AS1 mRNA (PMID 27188386)
- [NOG protein co-treated with the compound co-treated with dorsomorphin co-treated with 4-(5-benzo(1,3)dioxol-5-yl-4-pyridin-2-yl-1H-imidazol-2-yl)benzamide] results in decreased expression of NR2F2 mRNA (PMID 27188386)
- [NOG protein co-treated with the compound co-treated with dorsomorphin co-treated with 4-(5-benzo(1,3)dioxol-5-yl-4-pyridin-2-yl-1H-imidazol-2-yl)benzamide] results in decreased expression of NRDE2 mRNA (PMID 27188386)
- [NOG protein co-treated with the compound co-treated with dorsomorphin co-treated with 4-(5-benzo(1,3)dioxol-5-yl-4-pyridin-2-yl-1H-imidazol-2-yl)benzamide] results in decreased expression of NRG1 mRNA (PMID 27188386)
- [NOG protein co-treated with the compound co-treated with dorsomorphin co-treated with 4-(5-benzo(1,3)dioxol-5-yl-4-pyridin-2-yl-1H-imidazol-2-yl)benzamide] results in decreased expression of NRG2 mRNA (PMID 27188386)
- [NOG protein co-treated with the compound co-treated with dorsomorphin co-treated with 4-(5-benzo(1,3)dioxol-5-yl-4-pyridin-2-yl-1H-imidazol-2-yl)benzamide] results in decreased expression of NRIP3 mRNA (PMID 27188386)
- [NOG protein co-treated with the compound co-treated with dorsomorphin co-treated with 4-(5-benzo(1,3)dioxol-5-yl-4-pyridin-2-yl-1H-imidazol-2-yl)benzamide] results in decreased expression of NSD2 mRNA (PMID 27188386)
- [NOG protein co-treated with the compound co-treated with dorsomorphin co-treated with 4-(5-benzo(1,3)dioxol-5-yl-4-pyridin-2-yl-1H-imidazol-2-yl)benzamide] results in decreased expression of NSMAF mRNA (PMID 27188386)
- [NOG protein co-treated with the compound co-treated with dorsomorphin co-treated with 4-(5-benzo(1,3)dioxol-5-yl-4-pyridin-2-yl-1H-imidazol-2-yl)benzamide] results in decreased expression of NSUN7 mRNA (PMID 27188386)
- [NOG protein co-treated with the compound co-treated with dorsomorphin co-treated with 4-(5-benzo(1,3)dioxol-5-yl-4-pyridin-2-yl-1H-imidazol-2-yl)benzamide] results in decreased expression of NUFIP2 mRNA (PMID 27188386)
- [NOG protein co-treated with the compound co-treated with dorsomorphin co-treated with 4-(5-benzo(1,3)dioxol-5-yl-4-pyridin-2-yl-1H-imidazol-2-yl)benzamide] results in decreased expression of NUMA1 mRNA (PMID 27188386)
- [NOG protein co-treated with the compound co-treated with dorsomorphin co-treated with 4-(5-benzo(1,3)dioxol-5-yl-4-pyridin-2-yl-1H-imidazol-2-yl)benzamide] results in decreased expression of NUP88 mRNA (PMID 27188386)
- [NOG protein co-treated with the compound co-treated with dorsomorphin co-treated with 4-(5-benzo(1,3)dioxol-5-yl-4-pyridin-2-yl-1H-imidazol-2-yl)benzamide] results in decreased expression of NUTF2 mRNA (PMID 27188386)
- [NOG protein co-treated with the compound co-treated with dorsomorphin co-treated with 4-(5-benzo(1,3)dioxol-5-yl-4-pyridin-2-yl-1H-imidazol-2-yl)benzamide] results in decreased expression of OCLN mRNA (PMID 27188386)
- [NOG protein co-treated with the compound co-treated with dorsomorphin co-treated with 4-(5-benzo(1,3)dioxol-5-yl-4-pyridin-2-yl-1H-imidazol-2-yl)benzamide] results in decreased expression of ODAD2 mRNA (PMID 27188386)
- [NOG protein co-treated with the compound co-treated with dorsomorphin co-treated with 4-(5-benzo(1,3)dioxol-5-yl-4-pyridin-2-yl-1H-imidazol-2-yl)benzamide] results in decreased expression of OGA mRNA (PMID 27188386)
- [NOG protein co-treated with the compound co-treated with dorsomorphin co-treated with 4-(5-benzo(1,3)dioxol-5-yl-4-pyridin-2-yl-1H-imidazol-2-yl)benzamide] results in decreased expression of OGFOD1 mRNA (PMID 27188386)
- [NOG protein co-treated with the compound co-treated with dorsomorphin co-treated with 4-(5-benzo(1,3)dioxol-5-yl-4-pyridin-2-yl-1H-imidazol-2-yl)benzamide] results in decreased expression of OLA1 mRNA (PMID 27188386)
- [NOG protein co-treated with the compound co-treated with dorsomorphin co-treated with 4-(5-benzo(1,3)dioxol-5-yl-4-pyridin-2-yl-1H-imidazol-2-yl)benzamide] results in decreased expression of OLMALINC mRNA (PMID 27188386)
- [NOG protein co-treated with the compound co-treated with dorsomorphin co-treated with 4-(5-benzo(1,3)dioxol-5-yl-4-pyridin-2-yl-1H-imidazol-2-yl)benzamide] results in decreased expression of ORAI3 mRNA (PMID 27188386)
- [NOG protein co-treated with the compound co-treated with dorsomorphin co-treated with 4-(5-benzo(1,3)dioxol-5-yl-4-pyridin-2-yl-1H-imidazol-2-yl)benzamide] results in decreased expression of OSBP2 mRNA (PMID 27188386)
- [NOG protein co-treated with the compound co-treated with dorsomorphin co-treated with 4-(5-benzo(1,3)dioxol-5-yl-4-pyridin-2-yl-1H-imidazol-2-yl)benzamide] results in decreased expression of OSGIN2 mRNA (PMID 27188386)
- [NOG protein co-treated with the compound co-treated with dorsomorphin co-treated with 4-(5-benzo(1,3)dioxol-5-yl-4-pyridin-2-yl-1H-imidazol-2-yl)benzamide] results in decreased expression of OTUB1 mRNA (PMID 27188386)
- [NOG protein co-treated with the compound co-treated with dorsomorphin co-treated with 4-(5-benzo(1,3)dioxol-5-yl-4-pyridin-2-yl-1H-imidazol-2-yl)benzamide] results in decreased expression of OTUB2 mRNA (PMID 27188386)
- [NOG protein co-treated with the compound co-treated with dorsomorphin co-treated with 4-(5-benzo(1,3)dioxol-5-yl-4-pyridin-2-yl-1H-imidazol-2-yl)benzamide] results in decreased expression of OTX1 mRNA (PMID 27188386)
- [NOG protein co-treated with the compound co-treated with dorsomorphin co-treated with 4-(5-benzo(1,3)dioxol-5-yl-4-pyridin-2-yl-1H-imidazol-2-yl)benzamide] results in decreased expression of OTX2-AS1 mRNA (PMID 27188386)
- [NOG protein co-treated with the compound co-treated with dorsomorphin co-treated with 4-(5-benzo(1,3)dioxol-5-yl-4-pyridin-2-yl-1H-imidazol-2-yl)benzamide] results in decreased expression of OTX2 mRNA (PMID 27188386)
- [NOG protein co-treated with the compound co-treated with dorsomorphin co-treated with 4-(5-benzo(1,3)dioxol-5-yl-4-pyridin-2-yl-1H-imidazol-2-yl)benzamide] results in decreased expression of P2RX4 mRNA (PMID 27188386)
- [NOG protein co-treated with the compound co-treated with dorsomorphin co-treated with 4-(5-benzo(1,3)dioxol-5-yl-4-pyridin-2-yl-1H-imidazol-2-yl)benzamide] results in decreased expression of P4HTM mRNA (PMID 27188386)
- [NOG protein co-treated with the compound co-treated with dorsomorphin co-treated with 4-(5-benzo(1,3)dioxol-5-yl-4-pyridin-2-yl-1H-imidazol-2-yl)benzamide] results in decreased expression of PABPN1 mRNA (PMID 27188386)
- [NOG protein co-treated with the compound co-treated with dorsomorphin co-treated with 4-(5-benzo(1,3)dioxol-5-yl-4-pyridin-2-yl-1H-imidazol-2-yl)benzamide] results in decreased expression of PAFAH1B1 mRNA (PMID 27188386)
- [NOG protein co-treated with the compound co-treated with dorsomorphin co-treated with 4-(5-benzo(1,3)dioxol-5-yl-4-pyridin-2-yl-1H-imidazol-2-yl)benzamide] results in decreased expression of PAGR1 mRNA (PMID 27188386)
- [NOG protein co-treated with the compound co-treated with dorsomorphin co-treated with 4-(5-benzo(1,3)dioxol-5-yl-4-pyridin-2-yl-1H-imidazol-2-yl)benzamide] results in decreased expression of PAMR1 mRNA (PMID 27188386)
- [NOG protein co-treated with the compound co-treated with dorsomorphin co-treated with 4-(5-benzo(1,3)dioxol-5-yl-4-pyridin-2-yl-1H-imidazol-2-yl)benzamide] results in decreased expression of PAN2 mRNA (PMID 27188386)
- [NOG protein co-treated with the compound co-treated with dorsomorphin co-treated with 4-(5-benzo(1,3)dioxol-5-yl-4-pyridin-2-yl-1H-imidazol-2-yl)benzamide] results in decreased expression of PAN3-AS1 mRNA (PMID 27188386)
- [NOG protein co-treated with the compound co-treated with dorsomorphin co-treated with 4-(5-benzo(1,3)dioxol-5-yl-4-pyridin-2-yl-1H-imidazol-2-yl)benzamide] results in decreased expression of PANK4 mRNA (PMID 27188386)
- [NOG protein co-treated with the compound co-treated with dorsomorphin co-treated with 4-(5-benzo(1,3)dioxol-5-yl-4-pyridin-2-yl-1H-imidazol-2-yl)benzamide] results in decreased expression of PAPOLG mRNA (PMID 27188386)
- [NOG protein co-treated with the compound co-treated with dorsomorphin co-treated with 4-(5-benzo(1,3)dioxol-5-yl-4-pyridin-2-yl-1H-imidazol-2-yl)benzamide] results in decreased expression of PAPSS2 mRNA (PMID 27188386)
- [NOG protein co-treated with the compound co-treated with dorsomorphin co-treated with 4-(5-benzo(1,3)dioxol-5-yl-4-pyridin-2-yl-1H-imidazol-2-yl)benzamide] results in decreased expression of PAQR9 mRNA (PMID 27188386)
- [NOG protein co-treated with the compound co-treated with dorsomorphin co-treated with 4-(5-benzo(1,3)dioxol-5-yl-4-pyridin-2-yl-1H-imidazol-2-yl)benzamide] results in decreased expression of PARD6B mRNA (PMID 27188386)
- [NOG protein co-treated with the compound co-treated with dorsomorphin co-treated with 4-(5-benzo(1,3)dioxol-5-yl-4-pyridin-2-yl-1H-imidazol-2-yl)benzamide] results in decreased expression of PARD6G-AS1 mRNA (PMID 27188386)
- [NOG protein co-treated with the compound co-treated with dorsomorphin co-treated with 4-(5-benzo(1,3)dioxol-5-yl-4-pyridin-2-yl-1H-imidazol-2-yl)benzamide] results in decreased expression of PARP11 mRNA (PMID 27188386)
- [NOG protein co-treated with the compound co-treated with dorsomorphin co-treated with 4-(5-benzo(1,3)dioxol-5-yl-4-pyridin-2-yl-1H-imidazol-2-yl)benzamide] results in decreased expression of PARP8 mRNA (PMID 27188386)
- [NOG protein co-treated with the compound co-treated with dorsomorphin co-treated with 4-(5-benzo(1,3)dioxol-5-yl-4-pyridin-2-yl-1H-imidazol-2-yl)benzamide] results in decreased expression of PARVA mRNA (PMID 27188386)
- [NOG protein co-treated with the compound co-treated with dorsomorphin co-treated with 4-(5-benzo(1,3)dioxol-5-yl-4-pyridin-2-yl-1H-imidazol-2-yl)benzamide] results in decreased expression of PATL1 mRNA (PMID 27188386)
- [NOG protein co-treated with the compound co-treated with dorsomorphin co-treated with 4-(5-benzo(1,3)dioxol-5-yl-4-pyridin-2-yl-1H-imidazol-2-yl)benzamide] results in decreased expression of PATZ1 mRNA (PMID 27188386)
- [NOG protein co-treated with the compound co-treated with dorsomorphin co-treated with 4-(5-benzo(1,3)dioxol-5-yl-4-pyridin-2-yl-1H-imidazol-2-yl)benzamide] results in decreased expression of PAX6 mRNA (PMID 27188386)
- [NOG protein co-treated with the compound co-treated with dorsomorphin co-treated with 4-(5-benzo(1,3)dioxol-5-yl-4-pyridin-2-yl-1H-imidazol-2-yl)benzamide] results in decreased expression of PAXIP1-DT mRNA (PMID 27188386)
- [NOG protein co-treated with the compound co-treated with dorsomorphin co-treated with 4-(5-benzo(1,3)dioxol-5-yl-4-pyridin-2-yl-1H-imidazol-2-yl)benzamide] results in decreased expression of PBLD mRNA (PMID 27188386)
- [NOG protein co-treated with the compound co-treated with dorsomorphin co-treated with 4-(5-benzo(1,3)dioxol-5-yl-4-pyridin-2-yl-1H-imidazol-2-yl)benzamide] results in decreased expression of PBX2 mRNA (PMID 27188386)
- [NOG protein co-treated with the compound co-treated with dorsomorphin co-treated with 4-(5-benzo(1,3)dioxol-5-yl-4-pyridin-2-yl-1H-imidazol-2-yl)benzamide] results in decreased expression of PBX3 mRNA (PMID 27188386)
- [NOG protein co-treated with the compound co-treated with dorsomorphin co-treated with 4-(5-benzo(1,3)dioxol-5-yl-4-pyridin-2-yl-1H-imidazol-2-yl)benzamide] results in decreased expression of PBXIP1 mRNA (PMID 27188386)
- [NOG protein co-treated with the compound co-treated with dorsomorphin co-treated with 4-(5-benzo(1,3)dioxol-5-yl-4-pyridin-2-yl-1H-imidazol-2-yl)benzamide] results in decreased expression of PCBD1 mRNA (PMID 27188386)
- [NOG protein co-treated with the compound co-treated with dorsomorphin co-treated with 4-(5-benzo(1,3)dioxol-5-yl-4-pyridin-2-yl-1H-imidazol-2-yl)benzamide] results in decreased expression of PCDHA2 mRNA (PMID 27188386)
- [NOG protein co-treated with the compound co-treated with dorsomorphin co-treated with 4-(5-benzo(1,3)dioxol-5-yl-4-pyridin-2-yl-1H-imidazol-2-yl)benzamide] results in decreased expression of PCDHB10 mRNA (PMID 27188386)
- [NOG protein co-treated with the compound co-treated with dorsomorphin co-treated with 4-(5-benzo(1,3)dioxol-5-yl-4-pyridin-2-yl-1H-imidazol-2-yl)benzamide] results in decreased expression of PCDHB14 mRNA (PMID 27188386)
- [NOG protein co-treated with the compound co-treated with dorsomorphin co-treated with 4-(5-benzo(1,3)dioxol-5-yl-4-pyridin-2-yl-1H-imidazol-2-yl)benzamide] results in decreased expression of PCDHB15 mRNA (PMID 27188386)
- [NOG protein co-treated with the compound co-treated with dorsomorphin co-treated with 4-(5-benzo(1,3)dioxol-5-yl-4-pyridin-2-yl-1H-imidazol-2-yl)benzamide] results in decreased expression of PCDHB2 mRNA (PMID 27188386)
- [NOG protein co-treated with the compound co-treated with dorsomorphin co-treated with 4-(5-benzo(1,3)dioxol-5-yl-4-pyridin-2-yl-1H-imidazol-2-yl)benzamide] results in decreased expression of PCDHB4 mRNA (PMID 27188386)
- [NOG protein co-treated with the compound co-treated with dorsomorphin co-treated with 4-(5-benzo(1,3)dioxol-5-yl-4-pyridin-2-yl-1H-imidazol-2-yl)benzamide] results in decreased expression of PCDHB7 mRNA (PMID 27188386)
- [NOG protein co-treated with the compound co-treated with dorsomorphin co-treated with 4-(5-benzo(1,3)dioxol-5-yl-4-pyridin-2-yl-1H-imidazol-2-yl)benzamide] results in decreased expression of PCED1A mRNA (PMID 27188386)
- [NOG protein co-treated with the compound co-treated with dorsomorphin co-treated with 4-(5-benzo(1,3)dioxol-5-yl-4-pyridin-2-yl-1H-imidazol-2-yl)benzamide] results in decreased expression of PCGF2 mRNA (PMID 27188386)
- [NOG protein co-treated with the compound co-treated with dorsomorphin co-treated with 4-(5-benzo(1,3)dioxol-5-yl-4-pyridin-2-yl-1H-imidazol-2-yl)benzamide] results in decreased expression of PCM1 mRNA (PMID 27188386)
- [NOG protein co-treated with the compound co-treated with dorsomorphin co-treated with 4-(5-benzo(1,3)dioxol-5-yl-4-pyridin-2-yl-1H-imidazol-2-yl)benzamide] results in decreased expression of PCMTD1 mRNA (PMID 27188386)
- [NOG protein co-treated with the compound co-treated with dorsomorphin co-treated with 4-(5-benzo(1,3)dioxol-5-yl-4-pyridin-2-yl-1H-imidazol-2-yl)benzamide] results in decreased expression of PCNX1 mRNA (PMID 27188386)
- [NOG protein co-treated with the compound co-treated with dorsomorphin co-treated with 4-(5-benzo(1,3)dioxol-5-yl-4-pyridin-2-yl-1H-imidazol-2-yl)benzamide] results in decreased expression of PCSK9 mRNA (PMID 27188386)
- [NOG protein co-treated with the compound co-treated with dorsomorphin co-treated with 4-(5-benzo(1,3)dioxol-5-yl-4-pyridin-2-yl-1H-imidazol-2-yl)benzamide] results in decreased expression of PDCD4-AS1 mRNA (PMID 27188386)
- [NOG protein co-treated with the compound co-treated with dorsomorphin co-treated with 4-(5-benzo(1,3)dioxol-5-yl-4-pyridin-2-yl-1H-imidazol-2-yl)benzamide] results in decreased expression of PDCD4 mRNA (PMID 27188386)
- [NOG protein co-treated with the compound co-treated with dorsomorphin co-treated with 4-(5-benzo(1,3)dioxol-5-yl-4-pyridin-2-yl-1H-imidazol-2-yl)benzamide] results in decreased expression of PDCD6 mRNA (PMID 27188386)
- [NOG protein co-treated with the compound co-treated with dorsomorphin co-treated with 4-(5-benzo(1,3)dioxol-5-yl-4-pyridin-2-yl-1H-imidazol-2-yl)benzamide] results in decreased expression of PDE10A mRNA (PMID 27188386)
- [NOG protein co-treated with the compound co-treated with dorsomorphin co-treated with 4-(5-benzo(1,3)dioxol-5-yl-4-pyridin-2-yl-1H-imidazol-2-yl)benzamide] results in decreased expression of PDE7A mRNA (PMID 27188386)
- [NOG protein co-treated with the compound co-treated with dorsomorphin co-treated with 4-(5-benzo(1,3)dioxol-5-yl-4-pyridin-2-yl-1H-imidazol-2-yl)benzamide] results in decreased expression of PDIK1L mRNA (PMID 27188386)
- [NOG protein co-treated with the compound co-treated with dorsomorphin co-treated with 4-(5-benzo(1,3)dioxol-5-yl-4-pyridin-2-yl-1H-imidazol-2-yl)benzamide] results in decreased expression of PDLIM5 mRNA (PMID 27188386)
- [NOG protein co-treated with the compound co-treated with dorsomorphin co-treated with 4-(5-benzo(1,3)dioxol-5-yl-4-pyridin-2-yl-1H-imidazol-2-yl)benzamide] results in decreased expression of PDLIM7 mRNA (PMID 27188386)
- [NOG protein co-treated with the compound co-treated with dorsomorphin co-treated with 4-(5-benzo(1,3)dioxol-5-yl-4-pyridin-2-yl-1H-imidazol-2-yl)benzamide] results in decreased expression of PDS5A mRNA (PMID 27188386)
- [NOG protein co-treated with the compound co-treated with dorsomorphin co-treated with 4-(5-benzo(1,3)dioxol-5-yl-4-pyridin-2-yl-1H-imidazol-2-yl)benzamide] results in decreased expression of PER2 mRNA (PMID 27188386)
- [NOG protein co-treated with the compound co-treated with dorsomorphin co-treated with 4-(5-benzo(1,3)dioxol-5-yl-4-pyridin-2-yl-1H-imidazol-2-yl)benzamide] results in decreased expression of PER3 mRNA (PMID 27188386)
- [NOG protein co-treated with the compound co-treated with dorsomorphin co-treated with 4-(5-benzo(1,3)dioxol-5-yl-4-pyridin-2-yl-1H-imidazol-2-yl)benzamide] results in decreased expression of PEX13 mRNA (PMID 27188386)
- [NOG protein co-treated with the compound co-treated with dorsomorphin co-treated with 4-(5-benzo(1,3)dioxol-5-yl-4-pyridin-2-yl-1H-imidazol-2-yl)benzamide] results in decreased expression of PEX19 mRNA (PMID 27188386)
- [NOG protein co-treated with the compound co-treated with dorsomorphin co-treated with 4-(5-benzo(1,3)dioxol-5-yl-4-pyridin-2-yl-1H-imidazol-2-yl)benzamide] results in decreased expression of PEX2 mRNA (PMID 27188386)
- [NOG protein co-treated with the compound co-treated with dorsomorphin co-treated with 4-(5-benzo(1,3)dioxol-5-yl-4-pyridin-2-yl-1H-imidazol-2-yl)benzamide] results in decreased expression of PFKFB1 mRNA (PMID 27188386)
- [NOG protein co-treated with the compound co-treated with dorsomorphin co-treated with 4-(5-benzo(1,3)dioxol-5-yl-4-pyridin-2-yl-1H-imidazol-2-yl)benzamide] results in decreased expression of PGAP1 mRNA (PMID 27188386)
- [NOG protein co-treated with the compound co-treated with dorsomorphin co-treated with 4-(5-benzo(1,3)dioxol-5-yl-4-pyridin-2-yl-1H-imidazol-2-yl)benzamide] results in decreased expression of PGAP3 mRNA (PMID 27188386)
- [NOG protein co-treated with the compound co-treated with dorsomorphin co-treated with 4-(5-benzo(1,3)dioxol-5-yl-4-pyridin-2-yl-1H-imidazol-2-yl)benzamide] results in decreased expression of PGM5 mRNA (PMID 27188386)
- [NOG protein co-treated with the compound co-treated with dorsomorphin co-treated with 4-(5-benzo(1,3)dioxol-5-yl-4-pyridin-2-yl-1H-imidazol-2-yl)benzamide] results in decreased expression of PHACTR2 mRNA (PMID 27188386)
- [NOG protein co-treated with the compound co-treated with dorsomorphin co-treated with 4-(5-benzo(1,3)dioxol-5-yl-4-pyridin-2-yl-1H-imidazol-2-yl)benzamide] results in decreased expression of PHC2 mRNA (PMID 27188386)
- [NOG protein co-treated with the compound co-treated with dorsomorphin co-treated with 4-(5-benzo(1,3)dioxol-5-yl-4-pyridin-2-yl-1H-imidazol-2-yl)benzamide] results in decreased expression of PHF10 mRNA (PMID 27188386)
- [NOG protein co-treated with the compound co-treated with dorsomorphin co-treated with 4-(5-benzo(1,3)dioxol-5-yl-4-pyridin-2-yl-1H-imidazol-2-yl)benzamide] results in decreased expression of PHF1 mRNA (PMID 27188386)
- [NOG protein co-treated with the compound co-treated with dorsomorphin co-treated with 4-(5-benzo(1,3)dioxol-5-yl-4-pyridin-2-yl-1H-imidazol-2-yl)benzamide] results in decreased expression of PHF20L1 mRNA (PMID 27188386)
- [NOG protein co-treated with the compound co-treated with dorsomorphin co-treated with 4-(5-benzo(1,3)dioxol-5-yl-4-pyridin-2-yl-1H-imidazol-2-yl)benzamide] results in decreased expression of PHF2 mRNA (PMID 27188386)
- [NOG protein co-treated with the compound co-treated with dorsomorphin co-treated with 4-(5-benzo(1,3)dioxol-5-yl-4-pyridin-2-yl-1H-imidazol-2-yl)benzamide] results in decreased expression of PHIP mRNA (PMID 27188386)
- [NOG protein co-treated with the compound co-treated with dorsomorphin co-treated with 4-(5-benzo(1,3)dioxol-5-yl-4-pyridin-2-yl-1H-imidazol-2-yl)benzamide] results in decreased expression of PHTF2 mRNA (PMID 27188386)
- [NOG protein co-treated with the compound co-treated with dorsomorphin co-treated with 4-(5-benzo(1,3)dioxol-5-yl-4-pyridin-2-yl-1H-imidazol-2-yl)benzamide] results in decreased expression of PHYHD1 mRNA (PMID 27188386)
- [NOG protein co-treated with the compound co-treated with dorsomorphin co-treated with 4-(5-benzo(1,3)dioxol-5-yl-4-pyridin-2-yl-1H-imidazol-2-yl)benzamide] results in decreased expression of PHYKPL mRNA (PMID 27188386)
- [NOG protein co-treated with the compound co-treated with dorsomorphin co-treated with 4-(5-benzo(1,3)dioxol-5-yl-4-pyridin-2-yl-1H-imidazol-2-yl)benzamide] results in decreased expression of PIAS1 mRNA (PMID 27188386)
- [NOG protein co-treated with the compound co-treated with dorsomorphin co-treated with 4-(5-benzo(1,3)dioxol-5-yl-4-pyridin-2-yl-1H-imidazol-2-yl)benzamide] results in decreased expression of PIAS3 mRNA (PMID 27188386)
- [NOG protein co-treated with the compound co-treated with dorsomorphin co-treated with 4-(5-benzo(1,3)dioxol-5-yl-4-pyridin-2-yl-1H-imidazol-2-yl)benzamide] results in decreased expression of PIF1 mRNA (PMID 27188386)
- [NOG protein co-treated with the compound co-treated with dorsomorphin co-treated with 4-(5-benzo(1,3)dioxol-5-yl-4-pyridin-2-yl-1H-imidazol-2-yl)benzamide] results in decreased expression of PIGL mRNA (PMID 27188386)
- [NOG protein co-treated with the compound co-treated with dorsomorphin co-treated with 4-(5-benzo(1,3)dioxol-5-yl-4-pyridin-2-yl-1H-imidazol-2-yl)benzamide] results in decreased expression of PIK3CA mRNA (PMID 27188386)
- [NOG protein co-treated with the compound co-treated with dorsomorphin co-treated with 4-(5-benzo(1,3)dioxol-5-yl-4-pyridin-2-yl-1H-imidazol-2-yl)benzamide] results in decreased expression of PIP5K1B mRNA (PMID 27188386)
- [NOG protein co-treated with the compound co-treated with dorsomorphin co-treated with 4-(5-benzo(1,3)dioxol-5-yl-4-pyridin-2-yl-1H-imidazol-2-yl)benzamide] results in decreased expression of PITPNM3 mRNA (PMID 27188386)
- [NOG protein co-treated with the compound co-treated with dorsomorphin co-treated with 4-(5-benzo(1,3)dioxol-5-yl-4-pyridin-2-yl-1H-imidazol-2-yl)benzamide] results in decreased expression of PLAGL2 mRNA (PMID 27188386)
- [NOG protein co-treated with the compound co-treated with dorsomorphin co-treated with 4-(5-benzo(1,3)dioxol-5-yl-4-pyridin-2-yl-1H-imidazol-2-yl)benzamide] results in decreased expression of PLCH1 mRNA (PMID 27188386)
- [NOG protein co-treated with the compound co-treated with dorsomorphin co-treated with 4-(5-benzo(1,3)dioxol-5-yl-4-pyridin-2-yl-1H-imidazol-2-yl)benzamide] results in decreased expression of PLEKHA1 mRNA (PMID 27188386)
- [NOG protein co-treated with the compound co-treated with dorsomorphin co-treated with 4-(5-benzo(1,3)dioxol-5-yl-4-pyridin-2-yl-1H-imidazol-2-yl)benzamide] results in decreased expression of PLEKHA3 mRNA (PMID 27188386)
- [NOG protein co-treated with the compound co-treated with dorsomorphin co-treated with 4-(5-benzo(1,3)dioxol-5-yl-4-pyridin-2-yl-1H-imidazol-2-yl)benzamide] results in decreased expression of PLEKHM3 mRNA (PMID 27188386)
- [NOG protein co-treated with the compound co-treated with dorsomorphin co-treated with 4-(5-benzo(1,3)dioxol-5-yl-4-pyridin-2-yl-1H-imidazol-2-yl)benzamide] results in decreased expression of PLPP4 mRNA (PMID 27188386)
- [NOG protein co-treated with the compound co-treated with dorsomorphin co-treated with 4-(5-benzo(1,3)dioxol-5-yl-4-pyridin-2-yl-1H-imidazol-2-yl)benzamide] results in decreased expression of PLPP5 mRNA (PMID 27188386)
- [NOG protein co-treated with the compound co-treated with dorsomorphin co-treated with 4-(5-benzo(1,3)dioxol-5-yl-4-pyridin-2-yl-1H-imidazol-2-yl)benzamide] results in decreased expression of PLPP7 mRNA (PMID 27188386)
- [NOG protein co-treated with the compound co-treated with dorsomorphin co-treated with 4-(5-benzo(1,3)dioxol-5-yl-4-pyridin-2-yl-1H-imidazol-2-yl)benzamide] results in decreased expression of PLXDC2 mRNA (PMID 27188386)
- [NOG protein co-treated with the compound co-treated with dorsomorphin co-treated with 4-(5-benzo(1,3)dioxol-5-yl-4-pyridin-2-yl-1H-imidazol-2-yl)benzamide] results in decreased expression of PLXNC1 mRNA (PMID 27188386)
- [NOG protein co-treated with the compound co-treated with dorsomorphin co-treated with 4-(5-benzo(1,3)dioxol-5-yl-4-pyridin-2-yl-1H-imidazol-2-yl)benzamide] results in decreased expression of PMS1 mRNA (PMID 27188386)
- [NOG protein co-treated with the compound co-treated with dorsomorphin co-treated with 4-(5-benzo(1,3)dioxol-5-yl-4-pyridin-2-yl-1H-imidazol-2-yl)benzamide] results in decreased expression of PMS2P2 mRNA (PMID 27188386)
- [NOG protein co-treated with the compound co-treated with dorsomorphin co-treated with 4-(5-benzo(1,3)dioxol-5-yl-4-pyridin-2-yl-1H-imidazol-2-yl)benzamide] results in decreased expression of PNCK mRNA (PMID 27188386)
- [NOG protein co-treated with the compound co-treated with dorsomorphin co-treated with 4-(5-benzo(1,3)dioxol-5-yl-4-pyridin-2-yl-1H-imidazol-2-yl)benzamide] results in decreased expression of PNISR mRNA (PMID 27188386)
- [NOG protein co-treated with the compound co-treated with dorsomorphin co-treated with 4-(5-benzo(1,3)dioxol-5-yl-4-pyridin-2-yl-1H-imidazol-2-yl)benzamide] results in decreased expression of PNMA8A mRNA (PMID 27188386)
- [NOG protein co-treated with the compound co-treated with dorsomorphin co-treated with 4-(5-benzo(1,3)dioxol-5-yl-4-pyridin-2-yl-1H-imidazol-2-yl)benzamide] results in decreased expression of PNN mRNA (PMID 27188386)
- [NOG protein co-treated with the compound co-treated with dorsomorphin co-treated with 4-(5-benzo(1,3)dioxol-5-yl-4-pyridin-2-yl-1H-imidazol-2-yl)benzamide] results in decreased expression of POFUT2 mRNA (PMID 27188386)
- [NOG protein co-treated with the compound co-treated with dorsomorphin co-treated with 4-(5-benzo(1,3)dioxol-5-yl-4-pyridin-2-yl-1H-imidazol-2-yl)benzamide] results in decreased expression of POGZ mRNA (PMID 27188386)

Compound: Valproic Acid (MeSH D014635)
